IPA pathway graphical representation of Aryl Hydrocarbon Receptor Signaling
Involvement of aryl hydrocarbon receptor signaling in the development of small cell lung cancer induced by HPV E6/E7 oncoproteins. Tonia Buonomo, et al. J Transl Med. 2011;9:2-2. PMC3022727, F6

IPA pathway graphical representation of Aryl Hydrocarbon Receptor Signaling. 51 deregulated genes are represented out of 154. Gene products are positioned according to sub cellular localization. Only direct connections (i.e., direct physical contact between two molecules) among the individual gene products are shown for clarity of presentation; lines indicate protein-protein binding interactions, and arrows refer to "acts on" interactions such as proteolysis, expression, and protein-protein interactions. Genes up regulated are shown in red, down-regulated genes are shown in green.

Text mining of the figure suggests these Homo sapiens genes: TGFB2, HSPB3, GSTO1, MGST1, GSTA4, ALDH6A1, ALDH1A3, ALDH1B1, ALDH18A1, GSTT2, MGST2, GSTA3, GSTM3, ALDH1A1, GSTM5, GSTM1, GSTK1, NFKB1, CCNE1, POLA1, AHR, ESR2, CDKN2A, CDKN1B, CCNA2, CDK6, NCOA7, RARB, CHEK1, MED1, RARG, CDKN1A, RB1, NFIA, DHFR
